MRGPRX4
Class: G protein-coupled receptor
Family: Class A Orphans with emerging pharmacology
Genes: human MRGPRX4

Ligands:
1. Endogenous: urobilin (agonist; human)
2. BAR502 (agonist; pEC50 5.2; human)
3. HEP-50768 (antagonist, inverse agonist; pIC50 7.8; human; PMID 41957282)
4. nelremagpran (antagonist; pIC50 7.0; human)